MNXR189836: Pyruvate kinase(5)

Reaction: ITP + pyruvate = IDP + H(+) + phosphoenolpyruvate
Mass and charge balanced.
Compounds:
- ITP (MNXM1103428; chebi:61402), C10H11N4O14P3, charge -4, SMILES O=C1NC=NC2=C1N=CN2[C@@H]1O[C@H](COP(=O)([O-])OP(=O)([O-])OP(=O)([O-])[O-])[C@@H](O)[C@H]1O
- pyruvate (MNXM23; chebi:15361), C3H3O3, charge -1, SMILES CC(=O)C(=O)[O-]
- IDP (MNXM1104559; chebi:58280), C10H11N4O11P2, charge -3, SMILES O=C1NC=NC2=C1N=CN2[C@@H]1O[C@H](COP(=O)([O-])OP(=O)([O-])[O-])[C@@H](O)[C@H]1O
- H(+) (MNXM1; mnx:PROTON), H, charge 1, SMILES [H+]
- phosphoenolpyruvate (MNXM73; chebi:58702), C3H2O6P, charge -3, SMILES C=C(OP(=O)([O-])[O-])C(=O)[O-]
EC numbers: 2.7.1.40 (pyruvate kinase)

The same reaction in each source database:
- BiGG PYK5 (Pyruvate kinase(5)): ITP C10H11N4O14P3 + Pyruvate = H+ + IDP C10H11N4O11P2 + Phosphoenolpyruvate
- KEGG R00724 (ITP:pyruvate 2-O-phosphotransferase): ITP + Pyruvate <=> IDP + Phosphoenolpyruvate
- Rhea 56956: ITP + pyruvate = IDP + phosphoenolpyruvate + H(+)
- SABIO-RK 56: Pyruvate + ITP = Phosphoenolpyruvate + IDP
- ModelSEED rxn00517 (ITP:pyruvate 2-O-phosphotransferase; ITP:pyruvate O2-phosphotransferase; R00724): Pyruvate + ITP = Phosphoenolpyruvate + H+ + IDP
